MNXR102319: Propionyladenylate:CoA propionyltransferase

Reaction: propanoyl-CoA (MNXM1364266) + AMP (MNXM728294) = Propionyladenylate (MNXM148475) + CoA (MNXM727276)
Not balanced or not checked.
Compounds:
- propanoyl-CoA (MNXM1364266; chebi:57392), C24H36N7O17P3S, charge -4, SMILES CCC(=O)SCCNC(=O)CCNC(=O)[C@H](O)C(C)(C)COP(=O)([O-])OP(=O)([O-])OC[C@H]1O[C@@H](N2C=NC3=C2N=CN=C3N)[C@H](O)[C@@H]1OP(=O)([O-])[O-]
- AMP (MNXM728294; chebi:456215), C10H12N5O7P, charge -2, SMILES NC1=NC=NC2=C1N=CN2[C@@H]1O[C@H](COP(=O)([O-])[O-])[C@@H](O)[C@H]1O
- Propionyladenylate (MNXM148475; biggM:ppad)
- CoA (MNXM727276; chebi:57287), C21H32N7O16P3S, charge -4, SMILES CC(C)(COP(=O)([O-])OP(=O)([O-])OC[C@H]1O[C@@H](N2C=NC3=C2N=CN=C3N)[C@H](O)[C@@H]1OP(=O)([O-])[O-])[C@@H](O)C(=O)NCCC(=O)NCCS

The same reaction in each source database:
- BiGG PACPT (Propionyladenylate:CoA propionyltransferase): AMP C10H12N5O7P + H+ + Propanoyl-CoA = Coenzyme A + Propionyladenylate
- BiGG PACPT_1 (PACPT 1): AMP C10H12N5O7P + H+ + Propanoyl-CoA = Coenzyme A + Propionyladenylate
